A biochemical reaction

Equation:
3beta-Hydroxy-Delta5-steroid + NAD+ <=> 3-Oxo-Delta5-steroid + NADH + H+

Compounds:
NAD+ (C00003, C21H28N7O14P2)
NADH (C00004, C21H29N7O14P2)
H+ (C00080, H)
3-Oxo-Delta5-steroid (C01034, C19H28O)
3beta-Hydroxy-Delta5-steroid (C03836, C19H30O)

Substrate-product pairs:
NAD+ / NADH (RC00001)
3-Oxo-Delta5-steroid / 3beta-Hydroxy-Delta5-steroid (RC00144)

This reaction is 3beta-hydroxy-delta5-steroid:NAD+ 3-oxidoreductase.
KEGG reaction R03176

Enzymes:
3beta-hydroxy-Delta5-steroid dehydrogenase (EC 1.1.1.145)

Comment:
many enzymes also have delta5-delat4-isomerase activity (see ec 5.3.3.1 or R02644) and convert 3beta-hydroxy-delta5-steroid into 3-oxo-delta4-steroid.
general reaction (see R01837, R02216, R02499, R02840, R03327, R04163, R04678, R04849 and R09920)

Cross-references:
RHEA: 24079
